Relations of Homo sapiens NXPE3 in Comparative Toxicogenomics Database, through Pathway Commons
Gene-to-gene relations here were derived automatically, often by joining two papers through a shared chemical. They need not mean that one gene acts on the other.

NXPE3 has its expression controlled by NOG [PMID 27188386].
NXPE3 is affected by 17beta-hydroxy-5alpha-androstan-3-one [PMID 29581250]; N(alpha)-methyl-L-tryptophan [PMID 31054353]; acrolein [PMID 32699268]; aflatoxin B1 [PMID 27153756]; all-trans-retinoic acid [PMID 33167477]; alpha-pinene [PMID 32699268]; benzo[a]pyrene [PMID 20106945, 21632981, 22316170, 26238291]; bisphenol A [PMID 31601247]; bortezomib [PMID 20977926]; cadmium atom [PMID 35301059]; cisplatin [PMID 27392435]; cobalt dichloride [PMID 19320972]; copper(II) sulfate [PMID 19549813]; coumestrol [PMID 19167446]; dorsomorphin [PMID 27188386]; doxorubicin [PMID 29803840]; entinostat [PMID 27188386]; gadodiamide [PMID 20959327]; lead(0) [PMID 37386098]; mercury dibromide [PMID 26272509, 27188386]; methylmercury chloride [PMID 23179753, 26272509, 27188386, 28001369]; ozone [PMID 32699268]; p-chloromercuribenzoic acid [PMID 26272509, 27188386]; phenylmercury acetate [PMID 26272509, 27188386]; sodium arsenite [PMID 25879800].
NXPE3 is affected by temozolomide [PMID 31758290]; trichostatin A [PMID 24935251, 26272509, 27188386]; valproic acid [PMID 23179753, 24935251, 25979313, 27188386, 28001369, 29154799]; volatile organic compound [PMID 32699268]; vorinostat [PMID 27188386].